GDP-mannose biosynthetic process from glucose (Mouse)
Organism: Mus musculus
Type: Gene Ontology causal activity model
Gene products: Gmppb, Gpi1, Mpi, Pmm2

Activities:
1. glucose-6-phosphate isomerase activity, enabled by Gpi1 [direct assay: PMID 1582174]
   alpha-D-glucose 6-phosphate(2-) => beta-D-fructofuranose 6-phosphate(2-) [PMID 1582174]
   occurs in: cytosol [PMID 6986434]
   part of: glycolytic process [PMID 8417789]
   provides input for step 2 (Mpi mannose-6-phosphate isomerase activity)
2. mannose-6-phosphate isomerase activity, enabled by Mpi [direct assay: PMID 12122025, PMID 4693062]
   beta-D-fructofuranose 6-phosphate(2-) => D-mannopyranose 6-phosphate(2-) [PMID 12122025, PMID 4693062]
   occurs in: cytosol [PMID 12122025]
   part of: GDP-mannose biosynthetic process (primary output GDP-alpha-D-mannose(2-)) [PMID 24218558]
   provides input for step 3 (Pmm2 phosphomannomutase activity)
3. phosphomannomutase activity, enabled by Pmm2 [mutant phenotype: PMID 27053713]
   D-mannopyranose 6-phosphate(2-) => alpha-D-mannose 1-phosphate(2-) [PMID 27053713]
   occurs in: cytosol [PMID 27053713]
   part of: GDP-mannose biosynthetic process (primary output GDP-alpha-D-mannose(2-)) [PMID 27053713]
   provides input for step 4 (Gmppb mannose-1-phosphate guanylyltransferase (GTP) activity)
4. mannose-1-phosphate guanylyltransferase (GTP) activity, enabled by Gmppb [sequence orthology: PMID 33755596, PMID 35006422]
   alpha-D-mannose 1-phosphate(2-) + GTP(4-) => diphosphate(3-) + GDP-alpha-D-mannose(2-) [PMID 33755596]
   occurs in: cytosol [PMID 38419795]
   part of: GDP-mannose biosynthetic process (primary output GDP-alpha-D-mannose(2-)) [PMID 38419795]